NF2-WWC1 complex
Homo sapiens, CORUM

Synonyms: KIBRA-Merlin complex
Functions: hippo signaling
Cell line: HEK293 cells
Purification: coimmunoprecipitation
Reference: PMID 20159599

Subunits (2):
- WWC1 (WW and C2 domain containing 1): Protein KIBRA
- NF2 (NF2, moesin-ezrin-radixin like (MERLIN) tumor suppressor): Merlin
